Organism: Bacillus subtilis 168
Source: SubtiWiki

Genes in order:
1. ydaD (BSU_04190): unknown
2. ydaE (BSU_04200): lyxose isomerase
3. ydaF (BSU_04210): unknown
4. ydaG (BSU_04220): putative pyridoxamine 5'-phosphate oxidase

Activated by: mgsR
Sigma factor: sigB

Operon: ydaD to ydaG operon
